Il9 (MGI:MGI:96563)
Organism: Mus musculus
Type: Gene Ontology causal activity model

Annotated activities:
- Il9 has cytokine activity [genetic interaction: PMID 30082831]
- Il9 acts causally upstream of or within obsolete negative regulation of cysteine-type endopeptidase activity (occurs in neuron; input Stat1) [direct assay: PMID 18551134]
- Il9 acts causally upstream of or within regulation of peptidyl-tyrosine phosphorylation (input Stat1) [genetic interaction: PMID 30082831]
- Il9 acts causally upstream of or within B cell differentiation [genetic interaction: PMID 30082831]
- Il9 acts causally upstream of or within regulation of receptor signaling pathway via JAK-STAT [direct assay: PMID 18551134]
- Il9 acts causally upstream of or within obsolete negative regulation of cysteine-type endopeptidase activity (input Bax) [direct assay: PMID 18551134]
- Il9 acts causally upstream of or within obsolete negative regulation of cysteine-type endopeptidase activity (occurs in neuron; input Bax) [genetic interaction: PMID 18551134]
- Il9 acts causally upstream of or within B cell proliferation [genetic interaction: PMID 30082831]
- Il9 acts causally upstream of or within immunoglobulin mediated immune response [genetic interaction: PMID 30082831]
- Il9 acts causally upstream of or within regulation of peptidyl-tyrosine phosphorylation (occurs in neuron; input Stat3) [direct assay: PMID 18551134]
- Il9 acts causally upstream of or within regulation of peptidyl-tyrosine phosphorylation (occurs in neuron; input Stat1) [direct assay: PMID 18551134]
- Il9 acts causally upstream of or within obsolete negative regulation of cysteine-type endopeptidase activity (input Stat3) [direct assay: PMID 18551134]
Other statements:
- Il9 (located in extracellular region) [direct assay: PMID 18997793]